Protoporphyrin-IX biosynthesis in Janthinobacterium sp. (strain Marseille) (Minibacterium massiliensis)

Class: Porphyrin-containing compound metabolism

Sub-pathway: 5-aminolevulinate from L-glutamyl-tRNA(Glu)
Step 1 of 2: Glutamyl-tRNA reductase, gene hemA (mma_0214), UniProt A6SUF7, EC 1.2.1.70
  (S)-4-amino-5-oxopentanoate + tRNA(Glu) + NADP(+) = L-glutamyl-tRNA(Glu) + NADPH + H(+) [RHEA:12344]
  Function: Catalyzes the NADPH-dependent reduction of glutamyl-tRNA(Glu) to glutamate 1-semialdehyde (GSA).
  Evidence for the pathway: by sequence model
Step 2 of 2: Glutamate-1-semialdehyde 2,1-aminomutase, gene hemL (mma_2959), UniProt A6T2A2, EC 5.4.3.8
  (S)-4-amino-5-oxopentanoate = 5-aminolevulinate [RHEA:14265]
  Cofactors: pyridoxal 5'-phosphate
  Location: Cytoplasm
  Evidence for the pathway: by sequence model

Sub-pathway: coproporphyrinogen-III from 5-aminolevulinate
Step 4 of 4: Uroporphyrinogen decarboxylase, gene hemE (mma_3607), UniProt A6T450, EC 4.1.1.37
  uroporphyrinogen III + 4 H(+) = coproporphyrinogen III + 4 CO2 [RHEA:19865]
  Location: Cytoplasm
  Function: Catalyzes the decarboxylation of four acetate groups of uroporphyrinogen-III to yield coproporphyrinogen-III.
  Evidence for the pathway: by sequence model
